Quassins
Homo sapiens, Comparative Toxicogenomics Database, MeSH D036702

Effects on cell and tissue processes:
- Quassins results in increased negative regulation of NF-kappaB transcription factor activity, in HEK293 Cells (PMID 24467387)
